Curated chemical-gene interactions, Comparative Toxicogenomics Database (part 16 of 21)
Organism: Mus musculus

- the compound results in increased cellular response to DNA damage stimulus, in Spermatozoa (PMID 31489793)
- the compound results in increased cellular response to DNA damage stimulus, in Embryonic Stem Cells (PMID 34585602)
- the compound results in increased cellular response to DNA damage stimulus, in Embryo, Mammalian, Cell Line, Tumor (PMID 35219798)
- [Cesium-137 co-treated with the compound] results in decreased cellular response to DNA damage stimulus, in Liver (PMID 29477810)
- GPER1 protein affects the reaction [[the compound co-treated with Fulvestrant] results in increased cellular response to DNA damage stimulus], in Spermatocytes, Cell Line (PMID 28446726)
- RTKI cpd inhibits the reaction [[the compound co-treated with Fulvestrant] results in increased cellular response to DNA damage stimulus], in Spermatocytes, Cell Line (PMID 28446726)
- the compound results in decreased cellular response to insulin stimulus, in Pancreas (PMID 29935216)
- Streptozocin promotes the reaction [the compound results in decreased cellular response to insulin stimulus], in Pancreas (PMID 29935216)
- the compound results in increased cellular response to nutrient levels, in Plasma (PMID 27623287)
- [the compound results in increased cellular response to nutrient levels] which results in increased secretion of INS1 protein, in Plasma (PMID 27623287)
- [the compound results in increased cellular response to nutrient levels] which results in increased secretion of INS1 protein modified form, in Plasma (PMID 27623287)
- [the compound results in increased cellular response to nutrient levels] which results in increased secretion of LEP protein, in Plasma (PMID 27623287)
- [4-(6-bromo-1,3-benzodioxol-5-yl)-3a,4,5,9b-3H-cyclopenta(c)quinoline co-treated with the compound] results in increased cholesterol biosynthetic process, in Leydig Cells, Cell Line (PMID 31126612)
- [the compound co-treated with Fulvestrant] results in increased cholesterol biosynthetic process, in Leydig Cells, Cell Line (PMID 31126612)
- the compound results in increased cholesterol biosynthetic process, in Liver (PMID 25168180, 31470036)
- the compound results in increased cholesterol biosynthetic process, in Serum (PMID 31470036)
- the compound results in increased cholesterol biosynthetic process, in Leydig Cells, Cell Line (PMID 31126612)
- Acetylcysteine inhibits the reaction [[[the compound co-treated with Dietary Fats co-treated with Cholesterol co-treated with Cholic Acid] affects cholesterol homeostasis] which results in increased abundance of Cholesterol], in Serum (PMID 35622622)
- Acetylcysteine inhibits the reaction [[[the compound co-treated with Dietary Fats co-treated with Cholesterol co-treated with Cholic Acid] affects cholesterol homeostasis] which results in increased abundance of Cholesterol], in Liver (PMID 35622622)
- the compound affects cholesterol homeostasis, in Plasma (PMID 27641926)
- [the compound affects cholesterol homeostasis] which results in decreased abundance of Cholesterol, in Plasma (PMID 27641926)
- [the compound affects cholesterol homeostasis] which results in decreased abundance of Cholesterol, LDL, in Serum (PMID 35341816)
- [the compound affects cholesterol homeostasis] which results in increased abundance of Cholesterol, HDL, in Serum (PMID 35341816)
- [[the compound co-treated with Dietary Fats co-treated with Cholesterol co-treated with Cholic Acid] affects cholesterol homeostasis] which results in increased abundance of Cholesterol, in Liver (PMID 35622622)
- [[the compound co-treated with Dietary Fats co-treated with Cholesterol co-treated with Cholic Acid] affects cholesterol homeostasis] which results in increased abundance of Cholesterol, in Serum (PMID 35622622)
- [the compound co-treated with Diethylhexyl Phthalate co-treated with Dibutyl Phthalate co-treated with butylbenzyl phthalate co-treated with diethyl phthalate co-treated with di-n-octyl phthalate co-treated with diisodecyl phthalate co-treated with diisononyl phthalate] results in decreased cholesterol homeostasis, in Liver (PMID 35739755)
- the compound results in decreased cholesterol homeostasis, in Serum (PMID 27502578, 32540565)
- the compound results in decreased cholesterol homeostasis, in Liver (PMID 32540565)
- [the compound results in decreased cholesterol homeostasis] which results in increased abundance of Cholesterol, in Serum (PMID 27502578, 32540565)
- [the compound results in decreased cholesterol homeostasis] which results in increased abundance of Cholesterol, in Liver (PMID 32540565)
- the compound affects cholesterol metabolic process, in Liver (PMID 33221593, 37701206)
- the compound affects cholesterol metabolic process, in Serum (PMID 37701206)
- [the compound affects cholesterol metabolic process] which results in decreased abundance of Cholesterol, HDL, in Serum (PMID 37701206)
- [the compound affects cholesterol metabolic process] which results in increased abundance of Cholesterol, in Liver (PMID 33221593, 37701206)
- [the compound affects cholesterol metabolic process] which results in increased abundance of Cholesterol, in Serum (PMID 37701206)
- [the compound affects cholesterol metabolic process] which results in increased abundance of Cholesterol, LDL, in Serum (PMID 37701206)
- Curcumin inhibits the reaction [[the compound affects cholesterol metabolic process] which results in decreased abundance of Cholesterol, HDL], in Serum (PMID 37701206)
- Curcumin inhibits the reaction [[the compound affects cholesterol metabolic process] which results in increased abundance of Cholesterol], in Liver (PMID 37701206)
- Curcumin inhibits the reaction [[the compound affects cholesterol metabolic process] which results in increased abundance of Cholesterol, LDL], in Serum (PMID 37701206)
- [LDLR protein affects the susceptibility to the compound] which affects cholesterol metabolic process, in Aorta (PMID 31842455)
- [[LDLR protein affects the susceptibility to the compound] which affects cholesterol metabolic process] which affects the abundance of Cholesterol, in Aorta (PMID 31842455)
- [[LDLR protein affects the susceptibility to the compound] which affects cholesterol metabolic process] which affects the abundance of Cholesterol, HDL, in Aorta (PMID 31842455)
- [Tetrachlorodibenzodioxin co-treated with the compound co-treated with 2,4,5,2',4',5'-hexachlorobiphenyl co-treated with Diethylhexyl Phthalate] affects cholesterol metabolic process, in Liver (PMID 23756648)
- the compound affects choline metabolic process, in Liver (PMID 31778932)
- [the compound affects choline metabolic process] which results in decreased abundance of Choline, in Liver (PMID 31778932)
- the compound results in decreased chondrocyte differentiation, in Embryo, Mammalian, Forelimb, Cells, Cultured (PMID 34850234)
- the compound affects circadian regulation of gene expression, in Leydig Cells (PMID 33297044)
- SR9009 inhibits the reaction [the compound affects circadian regulation of gene expression], in Leydig Cells (PMID 33297044)
- the compound affects circadian rhythm, in Fetus (PMID 34049886)
- the compound affects cognition (PMID 34314248)
- 4-(2-phenyl-5,7-bis(trifluoromethyl)pyrazolo(1,5-a)pyrimidin-3-yl)phenol inhibits the reaction [the compound results in increased collagen fibril organization], in Dermis (PMID 35051763)
- the compound inhibits the reaction [Streptozocin results in decreased collagen fibril organization], in Dermis (PMID 35051763)
- the compound promotes the reaction [Dietary Fats results in increased collagen fibril organization], in Liver (PMID 33265944)
- the compound promotes the reaction [[Dietary Fats results in increased collagen fibril organization] which results in increased expression of COL1A1 mRNA], in Liver (PMID 33265944)
- the compound promotes the reaction [[Dietary Fats results in increased collagen fibril organization] which results in increased expression of COL3A1 mRNA], in Liver (PMID 33265944)
- the compound promotes the reaction [[Dietary Fats results in increased collagen fibril organization] which results in increased expression of TGFB1 mRNA], in Liver (PMID 33265944)
- the compound results in increased collagen fibril organization, in Kidney (PMID 34281243)
- the compound results in increased collagen fibril organization, in Heart Ventricles, Myocardium (PMID 33912069)
- the compound results in increased collagen fibril organization, in Mammary Glands, Animal (PMID 32370801)
- the compound results in increased collagen fibril organization, in Dermis (PMID 35051763)
- [the compound results in increased collagen fibril organization] which results in increased abundance of Hydroxyproline, in Mammary Glands, Animal (PMID 32370801)
- the compound results in decreased copper ion homeostasis, in Fetal Blood, Serum (PMID 27690074)
- [the compound results in decreased copper ion homeostasis] which results in decreased abundance of Copper, in Fetal Blood, Serum (PMID 27690074)
- the compound results in increased cysteine-type endopeptidase activity, in Cholinergic Neurons, Cell Line, Tumor (PMID 34655688)
- the compound results in increased cysteine-type peptidase activity, in Cholinergic Neurons, Cell Line (PMID 37372067)
- [CTNNB1 protein co-treated with HDAC2 protein co-treated with PTPN1 protein] affects the reaction [Dizocilpine Maleate inhibits the reaction [the compound results in increased cysteine-type peptidase activity]], in Cholinergic Neurons, Cell Line (PMID 37372067)
- CTNNB1 protein inhibits the reaction [the compound results in increased cysteine-type peptidase activity], in Cholinergic Neurons, Cell Line (PMID 37372067)
- Dizocilpine Maleate inhibits the reaction [the compound results in increased cysteine-type peptidase activity], in Cholinergic Neurons, Cell Line (PMID 37372067)
- HDAC2 protein affects the reaction [the compound results in increased cysteine-type peptidase activity], in Cholinergic Neurons, Cell Line (PMID 37372067)
- PTPN1 protein affects the reaction [the compound results in increased cysteine-type peptidase activity], in Cholinergic Neurons, Cell Line (PMID 37372067)
- the compound results in decreased cytochrome-c oxidase activity, in Liver, Mitochondria (PMID 31387175)
- the compound results in decreased cytochrome-c oxidase activity, in Colon, Mitochondria (PMID 31387175)
- the compound promotes the reaction [[OVAL protein results in increased inflammatory response to antigenic stimulus] which results in increased cytokine production involved in inflammatory response], in Serum (PMID 27087817)
- the compound results in decreased decidualization, in Endometrium (PMID 29605410)
- [ESR1 protein results in increased susceptibility to the compound] which results in decreased defense response to virus, in Mammary Glands, Animal (PMID 37855322)
- the compound results in decreased dendrite arborization, in CA1 Region, Hippocampal (PMID 32027964)
- the compound results in decreased dendrite development, in Brain, Neurons, Cell Line, Tumor (PMID 32512148)
- [the compound results in decreased dendritic spine development] which results in decreased dendritic spine, in CA1 Region, Hippocampal (PMID 34838597)
- [the compound results in decreased dendritic spine development] which results in decreased dendritic spine, in Dentate Gyrus (PMID 34838597)
- HDAC2 protein affects the reaction [[the compound results in decreased dendritic spine development] which results in decreased dendritic spine], in CA1 Region, Hippocampal (PMID 34838597)
- HDAC2 protein affects the reaction [[the compound results in decreased dendritic spine development] which results in decreased dendritic spine], in Dentate Gyrus (PMID 34838597)
- the compound results in decreased dendritic spine development, in CA1 Region, Hippocampal (PMID 34838597)
- the compound results in decreased dendritic spine development, in Dentate Gyrus (PMID 34838597)
- Acetylcysteine inhibits the reaction [[[the compound co-treated with Dietary Fats co-treated with Cholesterol co-treated with Cholic Acid] affects deoxyguanosine biosynthetic process] which results in increased abundance of 8-Hydroxy-2'-Deoxyguanosine], in Liver (PMID 35622622)
- [[the compound co-treated with Dietary Fats co-treated with Cholesterol co-treated with Cholic Acid] affects deoxyguanosine biosynthetic process] which results in increased abundance of 8-Hydroxy-2'-Deoxyguanosine, in Liver (PMID 35622622)
- the compound results in increased detection of oxidative stress, in Spermatozoa (PMID 36966614)
- the compound results in increased detection of oxidative stress, in Heart (PMID 32144343)
- the compound results in increased detection of oxidative stress, in Kidney (PMID 34314248)
- the compound results in increased detection of oxidative stress, in Blood (PMID 33173981)
- the compound results in increased detection of oxidative stress, in Colon (PMID 36633214)
- [the compound results in increased detection of oxidative stress] which results in decreased activity of CAT protein, in Colon (PMID 36633214)
- [the compound results in increased detection of oxidative stress] which results in decreased glutathione peroxidase activity, in Colon (PMID 36633214)
- [the compound results in increased detection of oxidative stress] which results in decreased superoxide dismutase activity, in Colon (PMID 36633214)
- [the compound results in increased detection of oxidative stress] which results in increased abundance of 4-hydroxy-2-nonenal, in Heart (PMID 32144343)
- [the compound results in increased detection of oxidative stress] which results in increased abundance of Malondialdehyde, in Spermatozoa (PMID 36966614)
- [the compound results in increased detection of oxidative stress] which results in increased abundance of Malondialdehyde, in Colon (PMID 36633214)
- [the compound results in increased detection of oxidative stress] which results in increased abundance of Reactive Oxygen Species, in Kidney (PMID 34314248)
- [the compound results in increased detection of oxidative stress] which results in increased mitochondrial DNA replication, in Blood, Mitochondria (PMID 33173981)
- Flavonoids inhibits the reaction [[the compound results in increased detection of oxidative stress] which results in increased abundance of Malondialdehyde], in Spermatozoa (PMID 36966614)
- Melatonin inhibits the reaction [[the compound results in increased detection of oxidative stress] which results in decreased activity of CAT protein], in Colon (PMID 36633214)
- Melatonin inhibits the reaction [[the compound results in increased detection of oxidative stress] which results in decreased glutathione peroxidase activity], in Colon (PMID 36633214)
- Melatonin inhibits the reaction [[the compound results in increased detection of oxidative stress] which results in decreased superoxide dismutase activity], in Colon (PMID 36633214)
- Melatonin inhibits the reaction [[the compound results in increased detection of oxidative stress] which results in increased abundance of Malondialdehyde], in Colon (PMID 36633214)
- necrostatin-1 inhibits the reaction [[the compound results in increased detection of oxidative stress] which results in increased abundance of 4-hydroxy-2-nonenal], in Heart (PMID 32144343)
- the compound affects developmental process involved in reproduction, in Embryo, Mammalian (PMID 36508816)
- the compound affects developmental process involved in reproduction, in Zygote (PMID 36508816)
- the compound results in increased developmental process involved in reproduction, in Vagina (PMID 30629253)
- the compound results in increased developmental process involved in reproduction, in Genitalia, Female (PMID 31132128)
- [the compound co-treated with Cesium-137] results in increased D-glutamyltransferase activity, in Serum (PMID 29477810)
- the compound results in increased D-glutamyltransferase activity, in Serum (PMID 29477810)
- [the compound affects ovulation cycle process] which affects diestrus, in Ovary (PMID 38200540)
- the compound results in increased diestrus (PMID 32407858)
- the compound affects disaccharide metabolic process, in Placenta (PMID 32071231)
- [the compound affects disaccharide metabolic process] which results in decreased abundance of sophorose, in Placenta (PMID 32071231)
- the compound results in decreased DNA biosynthetic process, in Liver (PMID 22125951)
- the compound results in decreased DNA biosynthetic process, in Kidney (PMID 22125951)
- Quercetin inhibits the reaction [the compound results in decreased DNA biosynthetic process], in Liver (PMID 22125951)
- Quercetin inhibits the reaction [the compound results in decreased DNA biosynthetic process], in Kidney (PMID 22125951)
- the compound results in increased DNA catabolic process, endonucleolytic, in Colon (PMID 36633214)
- [the compound results in increased DNA catabolic process, endonucleolytic] which results in increased abundance of 8-Hydroxy-2'-Deoxyguanosine, in Colon (PMID 36633214)
- [the compound results in increased DNA catabolic process, endonucleolytic] which results in increased expression of H2AX protein, in Colon (PMID 36633214)
- Melatonin inhibits the reaction [[the compound results in increased DNA catabolic process, endonucleolytic] which results in increased abundance of 8-Hydroxy-2'-Deoxyguanosine], in Colon (PMID 36633214)
- Melatonin inhibits the reaction [[the compound results in increased DNA catabolic process, endonucleolytic] which results in increased expression of H2AX protein], in Colon (PMID 36633214)
- the compound affects DNA methylation, in Oocytes (PMID 24034936)
- the compound results in decreased DNA methylation, in Placenta (PMID 23593014)
- the compound results in decreased DNA methylation, in 3T3-L1 Cells, Adipocytes (PMID 35504408)
- the compound results in increased DNA methylation, in Embryo, Mammalian, Urogenital System, Mesoderm (PMID 31463084)
- the compound results in increased DNA methylation on cytosine, in Spermatocytes, Cell Line (PMID 30196065)
- the compound results in increased DNA methylation on cytosine, in Spermatozoa (PMID 36347119)
- the compound affects DNA methylation on cytosine within a CG sequence, in Uterus (PMID 27312807)
- the compound affects DNA methylation on cytosine within a CG sequence, in Liver (PMID 27334623)
- the compound affects DNA methylation on cytosine within a CG sequence, in Adipose Tissue (PMID 29721103)
- the compound affects DNA methylation on cytosine within a CG sequence, in 3T3-L1 Cells, Adipocytes (PMID 35504408)
- [the compound affects DNA methylation on cytosine within a CG sequence] which results in decreased methylation of PNPLA2 gene, in 3T3-L1 Cells, Adipocytes (PMID 35504408)
- the compound results in decreased DNA methylation on cytosine within a CG sequence, in Spermatozoa (PMID 36469784)
- [the compound results in decreased DNA methylation on cytosine within a CG sequence] which results in decreased methylation of FTO intron, in Spermatozoa (PMID 36469784)
- the compound results in increased DNA replication, in Macrophages, Cell Line (PMID 31011801)
- the compound results in increased DNA replication, in Adipose Tissue, Macrophages (PMID 31011801)
- the compound affects dopamine metabolic process, in Placenta (PMID 32071231)
- [the compound affects dopamine metabolic process] which results in increased abundance of Dopamine, in Placenta (PMID 32071231)
- the compound results in decreased embryo development, in Oocytes (PMID 36347119)
- [the compound results in decreased fertilization] which results in decreased embryo development, in Oocytes (PMID 36347119)
- [Caffeine co-treated with the compound] affects embryo development, in Embryo, Mammalian (PMID 31756439)
- the compound affects embryo implantation, in Uterus (PMID 24769007)
- the compound affects the reaction [oxybenzone affects embryo implantation], in Uterus (PMID 38431166)
- the compound results in decreased embryo implantation, in Uterus (PMID 26026914)
- the compound results in decreased embryo implantation, in Endometrium (PMID 29605410)
- the compound results in decreased embryonic cleavage, in Oocytes (PMID 36347119)
- [the compound results in decreased fertilization] which results in decreased embryonic cleavage, in Oocytes (PMID 36347119)
- [Caffeine co-treated with the compound] affects embryonic forelimb morphogenesis, in Embryo, Mammalian (PMID 31756439)
- [Caffeine co-treated with the compound] results in decreased embryonic hindlimb morphogenesis, in Embryo, Mammalian (PMID 31756439)
- the compound affects embryonic placenta development, in Placenta (PMID 38431166)
- the compound affects the reaction [oxybenzone affects embryonic placenta development], in Placenta (PMID 38431166)
- oxybenzone affects the reaction [the compound affects embryonic placenta development], in Placenta (PMID 38431166)
- the compound results in decreased endochondral ossification, in Embryo, Mammalian, Forelimb, Cells, Cultured (PMID 34850234)
- the compound affects enteric nervous system development, in Colon, Myenteric Plexus (PMID 36615857)
- the compound affects enteric nervous system development, in Colon, Submucous Plexus (PMID 36615857)
- [the compound affects enteric nervous system development] which results in decreased generation of neurons, in Colon, Submucous Plexus (PMID 36615857)
- the compound affects enterocyte differentiation, in Intestines, Adult Stem Cells, Organoids (PMID 38563870)
- the compound affects the reaction [[OVAL protein results in increased inflammatory response to antigenic stimulus] which results in increased eosinophil extravasation], in Lung, Eosinophils (PMID 24950052)
- [the compound results in increased susceptibility to Ovalbumin] which results in increased eosinophil migration, in Lung (PMID 32012983)
- [[the compound results in increased susceptibility to Ovalbumin] which results in increased inflammatory response] which results in increased eosinophil migration, in Lung (PMID 32012983)
- [[Ovalbumin co-treated with the compound] results in increased inflammatory response] which results in increased eosinophil migration, in Lung (PMID 31788436)
- the compound affects epigenetic regulation of gene expression, in Testis, Germ Cells (PMID 31532523)
- the compound affects epinephrine metabolic process, in Plasma (PMID 33912069)
- [the compound affects epinephrine metabolic process] which results in increased abundance of Epinephrine, in Plasma (PMID 33912069)
- 4-methyl-N1-(3-phenylpropyl)benzene-1,2-diamine inhibits the reaction [[the compound results in decreased epithelial cell-cell adhesion] which results in increased transport of fluorescein isothiocyanate dextran], in Colon, Epithelial Cells, Cell Line (PMID 33485121)
- Acetylcysteine inhibits the reaction [[the compound results in decreased epithelial cell-cell adhesion] which results in increased transport of fluorescein isothiocyanate dextran], in Colon, Epithelial Cells, Cell Line (PMID 33485121)
- benzyloxycarbonylvalyl-alanyl-aspartyl fluoromethyl ketone inhibits the reaction [[the compound results in decreased epithelial cell-cell adhesion] which results in increased transport of fluorescein isothiocyanate dextran], in Colon, Epithelial Cells, Cell Line (PMID 33485121)
- the compound results in decreased epithelial cell-cell adhesion, in Colon, Epithelial Cells, Cell Line (PMID 33485121)
- [the compound results in decreased epithelial cell-cell adhesion] which results in increased transport of fluorescein isothiocyanate dextran, in Colon, Epithelial Cells, Cell Line (PMID 33485121)
- the compound results in increased epithelial cell proliferation, in Mammary Glands, Animal, Epithelial Cells (PMID 32353937)
- the compound results in decreased epithelial structure maintenance, in Seminiferous Epithelium (PMID 29903210, 36315628)
- the compound affects establishment of endothelial barrier, in Lung, Endothelial Cells (PMID 32144343)
- the compound affects establishment of endothelial barrier, in Heart, Endothelial Cells (PMID 32144343)
- the compound affects establishment of endothelial barrier, in Liver, Endothelial Cells (PMID 32144343)
- the compound affects establishment of endothelial barrier, in Kidney, Endothelial Cells (PMID 32144343)
- the compound affects establishment of endothelial barrier, in Coronary Vessels, Endothelial Cells (PMID 32144343)
- the compound results in decreased establishment of endothelial intestinal barrier, in Intestine, Small, Intestinal Mucosa (PMID 32540565)
- [the compound results in decreased establishment of endothelial intestinal barrier] which results in increased abundance of Lactic Acid, in Serum (PMID 32540565)
- [the compound results in decreased establishment of endothelial intestinal barrier] which results in increased abundance of Lipopolysaccharides, in Serum (PMID 32540565)
- the compound affects estradiol secretion, in Serum (PMID 31532523)
- the compound results in decreased estradiol secretion, in Serum (PMID 31201698)
- [the compound results in increased estradiol secretion] which results in increased abundance of Estradiol, in Serum (PMID 31132128)
- the compound results in decreased estrogen biosynthetic process, in Serum (PMID 28970132)
- the compound results in increased estrogen biosynthetic process, in Plasma (PMID 24532816, 24769007)
- the compound results in increased estrogen biosynthetic process, in Serum (PMID 24403293)
- the compound results in increased estrogen biosynthetic process, in Leydig Cells, Cell Line (PMID 28697429)
- ESR1 protein promotes the reaction [the compound results in increased estrogen biosynthetic process], in Plasma (PMID 24532816)
- KISS1R protein promotes the reaction [the compound results in increased estrogen biosynthetic process], in Plasma (PMID 24532816)
- the compound affects estrogen metabolic process, in Serum (PMID 32407858)
- the compound affects estrogen metabolic process, in Placenta (PMID 32071231)
- the compound affects estrogen metabolic process, in Testis (PMID 33802611)
- [the compound affects estrogen metabolic process] which results in decreased abundance of Estradiol, in Serum (PMID 32407858)
- [the compound affects estrogen metabolic process] which results in decreased abundance of Estradiol, in Placenta (PMID 32071231)
- [the compound affects estrogen metabolic process] which results in increased abundance of Estradiol, in Testis (PMID 33802611)
- KISS1 protein inhibits the reaction [[the compound affects estrogen metabolic process] which results in decreased abundance of Estradiol], in Serum (PMID 32407858)
- the compound affects estrous cycle, in Genitalia, Female (PMID 31132128)
- the compound affects estrus, in Ovary (PMID 24576723)
- [the compound results in increased exosomal secretion] which results in increased secretion of MIR1298, in Serum (PMID 39886984)
- [the compound results in increased exosomal secretion] which results in increased secretion of MIR344B, in Serum (PMID 39886984)
- [the compound results in increased exosomal secretion] which results in increased secretion of MIR448, in Serum (PMID 39886984)
- [the compound results in increased exosomal secretion] which results in increased secretion of MIR466I, in Serum (PMID 39886984)
- the compound metabolite promotes the reaction [[1-Methyl-3-isobutylxanthine co-treated with Dexamethasone co-treated with INS protein] results in increased fat cell differentiation], in 3T3-L1 Cells (PMID 30665118)
- the compound promotes the reaction [[1-Methyl-3-isobutylxanthine co-treated with Dexamethasone co-treated with INS protein] results in increased fat cell differentiation], in 3T3-L1 Cells (PMID 30665118)
- the compound promotes the reaction [Dietary Fats results in increased fat cell differentiation], in Adipose Tissue, White (PMID 33254826)
- the compound results in increased fat cell differentiation, in Cells, Cultured (PMID 24503497)
- the compound results in increased fat cell differentiation, in 3T3 Cells (PMID 24155963)
- the compound results in increased fat cell differentiation, in 3T3-L1 Cells (PMID 25068083, 26942597, 26996129)
- the compound results in increased fat cell differentiation, in Embryo, Mammalian, Fibroblasts, Cells, Cultured (PMID 37105096)
- the compound results in increased fat cell differentiation, in Adipocytes, Stem Cells (PMID 36469784)
- Estradiol promotes the reaction [the compound results in increased fat cell differentiation], in Embryo, Mammalian, Fibroblasts, Cells, Cultured (PMID 37105096)
- FTO intron mutant form inhibits the reaction [the compound results in increased fat cell differentiation], in Adipocytes, Stem Cells (PMID 36469784)
- MAP2K3 protein inhibits the reaction [MIR21A mRNA inhibits the reaction [the compound results in increased fat cell differentiation]], in 3T3-L1 Cells (PMID 26996129)
- MIR21A mRNA inhibits the reaction [the compound results in increased fat cell differentiation], in 3T3-L1 Cells (PMID 26996129)
- TGFB1 protein inhibits the reaction [the compound results in increased fat cell differentiation], in Embryo, Mammalian, Fibroblasts, Cells, Cultured (PMID 37105096)
- [the compound co-treated with Tetrachlorodibenzodioxin co-treated with 2,4,5,2',4',5'-hexachlorobiphenyl co-treated with Diethylhexyl Phthalate] inhibits the reaction [[Dietary Fats co-treated with Sucrose] results in increased fat cell proliferation], in Subcutaneous Fat (PMID 25909471)
- [the compound co-treated with Tetrachlorodibenzodioxin co-treated with 2,4,5,2',4',5'-hexachlorobiphenyl co-treated with Diethylhexyl Phthalate] inhibits the reaction [[Dietary Fats co-treated with Sucrose] results in increased fat cell proliferation], in Intra-Abdominal Fat (PMID 25909471)

Compound: bisphenol A (MeSH C006780)
